MNXR202889: reaction in the MetaNetX namespace

Reaction: NADH + 3-oxotetracosanoyl-CoA + H(+) = (3S)-hydroxytetracosanoyl-CoA + NAD(+)
Mass and charge balanced.

The same reaction in each source database:
- Rhea 78735: (3S)-hydroxytetracosanoyl-CoA + NAD(+) = 3-oxotetracosanoyl-CoA + NADH + H(+)
